Pathway figure: LEAP-2: An Emerging Endogenous Ghrelin Receptor Antagonist in the Pathophysiology of Obesity
Paper: LEAP-2: An Emerging Endogenous Ghrelin Receptor Antagonist in the Pathophysiology of Obesity. Xuehan Lu, et al. Front Endocrinol (Lausanne). 2021;12:717544. PMC8428150, F2

Caption: GHS-R1a signaling under LEAP-2 suppression or ghrelin stimulation. Gαq – PLC – IP3 cascade on pituitary gland is responsible for GH secretion. Gαs – cAMP – PKA pathway on the NPY/AgRP neurons regulates appetite. Gαi on islet β cells inhibits cAMP – PKA signaling and subsequently prohibits GSIS. Ghrelin initiates GHS-R1a endocytosis through the activity of β-arrestin, which facilitates intracellular signaling, whereas LEAP-2 binding does not lead to receptor internalization. -, inhibit; +, activate; ↑, increase; PIP2, phosphatidylinositol 4,5-bishosphate; PLC, phospholipase C; IP3, inositol (1,4,5) triphosphate; DAG, diacylgycerol; ER, endoplasmic reticulum; [Ca2+], Ca2+ concentration; GH, growth hormone; PKC, protein kinase C; AC, adenylyl cyclase; ATP, adenosine triphosphate; cAMP, cyclic adenosine monophosphate; PKA, protein kinase A; GSIS, glucose-stimulated insulin secretion; NPY/AgRP, neuropeptide Y/agouti-related protein.
